EC 4.2.3.80: alpha-longipinene synthase

Reaction catalysed:
- (2E,6E)-farnesyl diphosphate = alpha-longipinene + diphosphate
Comments:
- The enzyme from Norway spruce produces longifolene as the main product (cf. EC 4.2.3.58).
- alpha-longipinene constitutes about 15% of the total products.
Class: Lyases (EC 4.-.-.-) > Carbon-oxygen lyases (EC 4.2.-.-) > Acting on phosphates (EC 4.2.3.-)
Rhea reactions: (2E,6E)-farnesyl diphosphate = alpha-longipinene + diphosphate (RHEA:31439)
Cofactors recorded on its proteins: Mg(2+) (1), Mn(2+) (1)
Pathways recorded on its proteins:
- Sesquiterpene biosynthesis (1)
- Terpene metabolism; oleoresin biosynthesis (1)

Swiss-Prot proteins (1 in 1 organisms):
- Picea sitchensis (Sitka spruce) (Pinus sitchensis): TPS-Lonp (C0PPM5)
